An enzyme

Reaction
- ATP + 2-dehydro-D-gluconate = ADP + 6-phospho-2-dehydro-D-gluconate

Reactions in KEGG
- ATP + 2-Keto-D-gluconic acid <=> ADP + 6-Phospho-2-dehydro-D-gluconate (R02658)

Substrates
- ATP; 2-dehydro-D-gluconate

Products
- ADP; 6-phospho-2-dehydro-D-gluconate

Pathways
- Pentose phosphate pathway (map00030)
- Metabolic pathways (map01100)
- Microbial metabolism in diverse environments (map01120)

This enzyme is dehydrogluconokinase.
EC 2.7.1.13
Class: Transferases > Transferring phosphorus-containing groups > Phosphotransferases with an alcohol group as acceptor
Systematic name: ATP:2-dehydro-D-gluconate 6-phosphotransferase
Also called: ketogluconokinase; 2-ketogluconate kinase; ketogluconokinase (phosphorylating); 2-ketogluconokinase

Orthologs
- dehydrogluconokinase (kguK, K11441)

History
- EC 2.7.1.13 created 1961

References
- FRAMPTON EW and WOOD WA. Purification and properties of 2-ketogluconokinase from Aerobacter aerogenes. J Biol Chem 236:2578-80 (1961) PMID:13894459
